A KEGG ortholog group

[Functional classification]
- KEGG Orthology (KO) > Brite Hierarchies > Protein families: genetic information processing > Transcription factors
- Transcription factors > Prokaryotic type > Helix-turn-helix > TetR/AcrR family

This ortholog is TetR/AcrR family transcriptional regulator, repressor for divergent bdcA.
KEGG ortholog K19335
Symbol: bdcR

[Genes in model organisms]
- Escherichia coli K-12 MG1655: bdcR

[Cross-references]
- COG: COG1309

[References]
- Ma Q et al. Engineering a novel c-di-GMP-binding protein for biofilm dispersal. Environ Microbiol 13:631-42 (2011) PMID:21059164
